Target: DCAF7
Organism: Homo sapiens
Identifier: P61962
Protein name: DDB1- and CUL4-associated factor 7

Regulation collected from pathway and interaction resources:
1. DYRK1B (Dual specificity tyrosine-phosphorylation-regulated kinase 1B) acts on DCAF7 [HINT, HPRD, IntAct, PhosphoPoint, SPIKE; PMID 20940704, 32707033, 33961781, 35016035, 14593110, 16189514]
2. MAP3K1 (Mitogen-activated protein kinase kinase kinase 1) acts on DCAF7 [HINT, IntAct, NetPath, PhosphoPoint, SPIKE, Wang; PMID 14743216, 20940704, 17145710]
3. BMPR1B (Bone morphogenetic protein receptor type-1B) acts on DCAF7 [HPRD, PhosphoPoint; PMID 15761153]
4. Binding partners, no direction known: HIPK2 [HINT, IntAct, Lit-BM-17; PMID 20940704, 33961781, 27307198]; YWHAG [DOMINO, HINT, HPRD, IntAct, SPIKE; PMID 15324660, 36931259]; ZNF703 [HINT, IntAct; PMID 21328542, 33961781, 35016035]

Intercellular roles and location: intracellular
NetPath pathways: Tumor necrosis factor (TNF) alpha